A compound

Properties:
* Formula: C5H4ClNO3
* Exact mass: 160.988
* Mol weight: 161.5432

Reactions:
* this compound + FADH2 + Oxygen <=> 3,6-Dihydroxypyridine-2,5-dione + Cl- + FAD + H2O (R12619, EC 1.14.14.172)

This compound is 6-Chloropyridine-2,3,5-triol.
KEGG compound C22286
